AMG-837
Mus musculus, Comparative Toxicogenomics Database, MeSH C557933

AMG-837 results in increased expression of mRNA:
- Abcd1, Alox5, Apod, Brca2, C5ar1, Ccl12, Ccl2, Ccl3, Ccl4, Ccl7, Ccr2, Cep63, Cidec, Cxcl1, Cxcl3, Cxcr2, Cyp4f18, Ednrb, Eef1e1, Ehhadh, Fcer1a, Herpud1, Hspa5, Il1b, Il20, Lpin2, Manf, Mbtps2, Mmp9, Mtor, Nfe2l2, Retnlg, Selp, Serpine1, Thbs1, Trem1, Upf3b (PMID 30243991)

AMG-837 results in decreased expression of mRNA:
- Abcd2, Acat3, Aif1, Bdh2, Bdkrb2, Camk1d, Ccr7, Cd59b, Cd74, Cdkn2a, Creb3l4, Cx3cr1, Cxcl9, Cxcr5, Cyp4f14, E2f1, E2f2, Ell3, F7, Foxm1, Hc, Ifng, Il1a, Ivd, Lrch1, Mrgpra3, Pde4b, Pla2r1, Reg3b, Saa3, Scg2, Shh, Thy1, Tnfrsf1a, Vldlr, Xcl1 (PMID 30243991)

Effects on cell and tissue processes:
- AMG-837 results in increased vacuole organization, in Liver (PMID 30243991)
